Plasmalogen-Biosynthesis Pathway and Associated PhenotypesPlasmalogen synthesis is a multistep process that involves several enzymes
A Peroxisomal Disorder of Severe Intellectual Disability, Epilepsy, and Cataracts Due to Fatty Acyl-CoA Reductase 1 Deficiency. Rebecca Buchert, et al. Am J Hum Genet. 2014 Nov 6;95(5):602-610. PMC4225589, F5

Plasmalogen-Biosynthesis Pathway and Associated PhenotypesPlasmalogen synthesis is a multistep process that involves several enzymes. On the luminal side of the peroxisomal membrane, GNPAT acylates DHAP (dihydroxyacetone phosphate) at its sn-1 position. Then, AGPS is transported into the peroxisome by PEX7 and uses the 1-acyl-DHAP and the fatty alcohols, which are supplied by FAR1, as substrates and exchanges the acyl group for an alkyl group. The resulting 1-o-alkyl DHAP is then reduced to GPA (1-O-alkyl-2-hydroxy-sn-glycerophosphate) by an acyl/alkyl-DHAP reductase, which is located in both peroxisomal and ER membranes. Further processing is similar to the processing of diacyl glycerophospholipids and takes place in the ER. Mutations in GNPAT and AGPS cause a block in plasmalogen synthesis and lead to an accumulation of fatty alcohols that are no longer processed. Affected individuals develop RCDP. Mutations in PEX7 lead to an absence of peroxisomal AGPS and thus have similar effects on plasmalogen biosynthesis. In individuals V-1 and V-2 from family A and II-1 from family B, fatty acids are no longer metabolized to fatty alcohols by FAR1, likewise leading to a decrease in plasmalogen levels and an overlapping phenotype.

Possible Homo sapiens genes, matched automatically to the figure's text: FAR1, GNPAT, PEX7
